Reaction: L-Carnitine + Butanoyl-CoA <-> Coenzyme A + O-Butanoylcarnitine (SABIO-RK)

Homo sapiens: carnitine O-acetyltransferase (EC 2.3.1.7).
  L-Carnitine + Butanoyl-CoA => Coenzyme A + O-Butanoylcarnitine; rate law Michaelis-Menten; pH 8, 37 °C; Km(Butanoyl-CoA) 4.35e-05 M, Vmax 0.00095 mol s^-1 g^-1, concentration(L-Carnitine) 0.001 M, concentration(Butanoyl-CoA) 1e-05 to 0.0002 M
  L-Carnitine + Butanoyl-CoA => Coenzyme A + O-Butanoylcarnitine; rate law Michaelis-Menten; pH 8, 37 °C; Vmax 0.00095 mol s^-1 g^-1, Km(L-Carnitine) 0.000152 M, concentration(L-Carnitine) 0.0001 to 0.002 M, concentration(Butanoyl-CoA) 0.0001 M
Rattus norvegicus: carnitine O-acetyltransferase (EC 2.3.1.7), Crat (Q704S8). Source: Redesign of carnitine acetyltransferase specificity by protein engineering (PMID 15155769).
  L-Carnitine + Butanoyl-CoA => O-Butanoylcarnitine + Coenzyme A; tissue testis; recombinant; pH 7.8, 30 °C; Vmax/Km(Butanoyl-CoA) 0.3717 l g^-1 s^-1, Vmax 9.45e-06 ± 1.617e-06 mol s^-1 g^-1, concentration(Butanoyl-CoA) 0 to 0.0001 M, Km(Butanoyl-CoA) 3.07e-05 M, Km(L-Carnitine) 0.00022 ± 5.4e-05 M, Vmax 1.142e-05 ± 1.417e-06 mol s^-1 g^-1, concentration(L-Carnitine) 0 to 0.0015 M, Vmax/Km(L-Carnitine) 0.043 l g^-1 s^-1
  Butanoyl-CoA + L-Carnitine => Coenzyme A + O-Butanoylcarnitine; tissue testis; Vmax/Km(Butanoyl-CoA) 0.9833 l g^-1 s^-1, concentration(L-Carnitine) 0 to 0.0015 M, Vmax/Km(L-Carnitine) 0.07333 l g^-1 s^-1, concentration(Butanoyl-CoA) 0 to 0.0001 M, Vmax 1.453e-05 ± 2.083e-06 mol s^-1 g^-1, Km(L-Carnitine) 0.00017 ± 4.5e-05 M, Km(Butanoyl-CoA) 1.48e-05 ± 1e-06 M, Vmax 1.237e-05 ± 2.217e-06 mol s^-1 g^-1